Organism: Homo sapiens
Source: Matrisome, subsubclass

Members (60):
ANXA1, ANXA10, ANXA11, ANXA13, ANXA2, ANXA3, ANXA4, ANXA5, ANXA6, ANXA7, ANXA8, ANXA9, B4DT77, B9ZVT2, D6RA82, D6RAZ8, D6RBE9, D6RBL5, D6RCA8, D6RCN3, D6RFG5, D6RFJ9, E5RFF0, E5RI05, E5RIN3, E5RIU8, E5RJF5, E5RJR0, E5RK63, E5RK69, E7EMC6, E9PHT9, H0Y6E1, H0YC77, H0YKL9, H0YKN4, H0YKS4, H0YKV8, H0YKX9, H0YKZ7, H0YL33, H0YLE2, H0YLV6, H0YM50, H0YMD0, H0YMD9, H0YMM1, H0YMT9, H0YMU9, H0YMW4
H0YN28, H0YN42, H0YNA0, H0YNB8, H0YNP5, Q5T0G7, Q5T2P7, Q5T3N0, Q5T3N1, Q6P452

Category: Annexin